DTTP biosynthesis: steps and enzymes across species

Class: Pyrimidine metabolism. Curated in 512 organisms.

Members:
- Thymidylate synthase (EC 2.1.1.45), 415 proteins: dUMP + (6R)-5,10-methylene-5,6,7,8-tetrahydrofolate = 7,8-dihydrofolate + dTMP
- Flavin-dependent thymidylate synthase (EC 2.1.1.148), 74 proteins: dUMP + (6R)-5,10-methylene-5,6,7,8-tetrahydrofolate + NADPH + H(+) = dTMP + (6S)-5,6,7,8-tetrahydrofolate + NADP(+)
- Thymidylate kinase (EC 2.7.4.9), 30 proteins: dTMP + ATP = dTDP + ADP
- Putative thymidylate synthase (EC 2.1.1.-), 8 proteins
- Probable flavin-dependent thymidylate synthase (EC 2.1.1.148), 4 proteins: dUMP + (6R)-5,10-methylene-5,6,7,8-tetrahydrofolate + NADPH + H(+) = dTMP + (6S)-5,6,7,8-tetrahydrofolate + NADP(+)
- Thymidylate synthase 1 (EC 2.1.1.45), 3 proteins: dUMP + (6R)-5,10-methylene-5,6,7,8-tetrahydrofolate = 7,8-dihydrofolate + dTMP
- Thymidylate synthase 2 (EC 2.1.1.45), 3 proteins: dUMP + (6R)-5,10-methylene-5,6,7,8-tetrahydrofolate = 7,8-dihydrofolate + dTMP
- Bifunctional dihydrofolate reductase-thymidylate synthase (EC 1.5.1.3, 2.1.1.45), 1 protein: dUMP + (6R)-5,10-methylene-5,6,7,8-tetrahydrofolate = 7,8-dihydrofolate + dTMP; (6S)-5,6,7,8-tetrahydrofolate + NADP(+) = 7,8-dihydrofolate + NADPH + H(+)
- Putative thymidylate kinase (EC 2.7.4.9), 1 protein: dTMP + ATP = dTDP + ADP
- Probable thymidylate synthase 225R (EC 2.1.1.45), 1 protein: dUMP + (6R)-5,10-methylene-5,6,7,8-tetrahydrofolate = 7,8-dihydrofolate + dTMP
- Putative thymidylate kinase 251L (EC 2.7.4.9), 1 protein: dTMP + ATP = dTDP + ADP
- Thymidylate synthase ThyA (EC 2.1.1.45), 1 protein: dUMP + (6R)-5,10-methylene-5,6,7,8-tetrahydrofolate = 7,8-dihydrofolate + dTMP
- Thymidylate kinase (EC 2.7.4.8, 2.7.4.9), 1 protein: dTMP + ATP = dTDP + ADP; dGMP + ATP = dGDP + ADP
- Probable thymidylate synthase (EC 2.1.1.45), 1 protein: dUMP + (6R)-5,10-methylene-5,6,7,8-tetrahydrofolate = 7,8-dihydrofolate + dTMP
- Thymidylate synthase (EC 2.1.1.-), 1 protein
- Thymidylate synthase 1/2 (EC 2.1.1.45), 1 protein: dUMP + (6R)-5,10-methylene-5,6,7,8-tetrahydrofolate = 7,8-dihydrofolate + dTMP
- Thymidylate synthase 3 (EC 2.1.1.45), 1 protein: dUMP + (6R)-5,10-methylene-5,6,7,8-tetrahydrofolate = 7,8-dihydrofolate + dTMP
